Possible Homo sapiens genes, matched automatically to the figure's text: FST, SMAD1, SMAD4, HJV, HFE, TF, BMP2, BMP4, BAMBI, IFNG, THSD4, FBN1, THBS1, TGFBR1, FMOD, EMP3, SMO, SMURF1, SMURF2, SMAD2, SMAD3, DAXX, RHOA, SIN3A, SKI, E2F4, SMAD7, SMAD6, NODAL, PITX2, CUL1, E2F5, SKP1, THSD1

Caption: PM2.5 exposure modulates the TGF-β signaling pathway in ARPE-19 cells. A, KEGG pathway map of the TGF-β signaling cascade, annotated with differentially expressed genes following PM2.5 exposure in ARPE-19 cells. Genes are color-coded according to expression changes: red indicates upregulation and green indicates downregulation, with the color intensity proportional to the magnitude of change (deeper shades represent greater fold changes; scale: log₂FC from –2 to +2). Gray boxes represent genes with no significant change, and white indicates genes not detected. B, Bar graph depicting the expression levels of significantly upregulated genes (pink bars) involved in the TGF-β signaling pathway. C, Bar graph showing significantly downregulated genes (green bars) in the same pathway. D, ARPE-19 cells were treated with PM2.5 (12.5-200 μg/mL) for 24 h. TGF-β production was measured using the ELISA. Signaling network. Data are presented as mean ± SEM from three biological replicates. KEGG = Kyoto Encyclopedia of Genes and Genomes; TGF-β = transforming growth factor-β
Paper: PM2.5 exposure induces transcriptomic changes in ARPE-19 cells with activation of TGFβ-mediated signaling pathways: A next-generation sequencing approach. Chueh-Tan Chen, et al. J Chin Med Assoc. 2025 Sep 12;88(11). PMC12718711, F3
Pathway figure: PM2.5 exposure induces transcriptomic changes in ARPE-19 cells with activation of TGFBeta-mediated signaling pathways: A next-generation sequencing approach
